Pathway figure: Activation of the G2/M checkpoint after DNA damage
Paper: Centrosome-associated regulators of the G2/M checkpoint as targets for cancer therapy. Yingmei Wang, et al. Mol Cancer. 2009;8:8-8. PMC2657106, Figure 1
Text mining of the figure suggests these Homo sapiens genes: ATR, ATM, PLK1, APC, WEE1, CDK1, MYT1

Caption: Activation of the G2/M checkpoint after DNA damage. In response to DNA damage, the ATM, ATR signaling pathway is activated, which leads to the phosphorylation and activation of Chk1 and Chk2 and to the subsequent phosphorylation of Cdc25. Phosphorylated Cdc25 is sequestered in the cytoplasm by 14-3-3 proteins, which prevents activation of cyclinB/Cdk1 by Cdc25 and results in G2 arrest. Activated ATM/ATR also activates p53-dependent signaling. This contributes to the maintenance of G2 arrest by upregulating 14-3-3, which sequesters Cdk1 in the cytoplasm. In addition, p53 induces the transactivation of p21, a Cdk inhibitor that binds to and inhibits cyclinB/Cdk1 complexes. P: phosphorylation.
